Compound: Mycinamicin VII
KEGG compound C15683

## Properties
Formula: C29H47NO7
Exact mass: 521.3353
Mol weight: 521.68
Sequence: 0 Mtk  1 Mtd  2 Mad  3 Man  4 Mte  5 Mtk  6 Mtd  7 Man
Type: PK
Organism: Micromonospora griseorubida
Gene: 0-2 mycAI [UP:Q83WF0]; 3 mycAII [UP:Q83WE9]; 4-5 mycAIII [UP:Q83WE8]; 6 mycAIV [UP:Q83WE7]; 7 mycAV [UP:Q83WE6]

## Reactions
dTDP-6-deoxy-D-allose + Mycinamicin VII <=> Mycinamicin VI + dTDP (R10874, EC 2.4.1.-)
Mycinamicin VIII + NADPH + Oxygen + H+ <=> Mycinamicin VII + NADP+ + H2O (R10875, EC 1.14.13.-)

## Pathways
Biosynthesis of 12-, 14- and 16-membered macrolides (map00522)
Metabolic pathways (map01100)
Biosynthesis of secondary metabolites (map01110)

## Modules
Mycinamicin biosynthesis, malonyl-CoA + methylmalonyl-CoA => protomycinolide IV => mycinamicin II (M00934)

## Classification
Lipids > PK  Polyketides > PK04 Macrolides and lactone polyketides

## Cross-references
PubChem: 47205009
ChEBI: 80019
KNApSAcK: C00018488
J-GLOBAL: J254.852F
